EPPTB
Type: synthetic organic

Targets:
TA1 receptor [Taar1] (antagonist, inverse agonist; pKi 9.0; mouse; PMID 21237643, 19892733)
TA1 receptor [TAAR1] (antagonist, inverse agonist; pIC50 5.1; human; PMID 19892733)
TA1 receptor [Taar1] (antagonist, inverse agonist; pIC50 5.4; rat; PMID 19892733)
TA1 receptor [Taar1] (antagonist, inverse agonist; pKi 6.0; rat; PMID 19892733)
TA1 receptor [Taar1] (antagonist, inverse agonist; pIC50 7.7; mouse; PMID 19892733)